L-serine(out) + L-alanine(in) = L-serine(in) + L-alanine(out)
Rhea reaction RHEA:74023

Participants:
- L-serine [L-serine zwitterion] (outside): CHEBI:33384; formula C3H7NO3, charge 0; SMILES [NH3+][C@@H](CO)C(=O)[O-]
- L-alanine [L-alanine zwitterion] (inside): CHEBI:57972; formula C3H7NO2, charge 0; SMILES C[C@H]([NH3+])C(=O)[O-]
- L-serine [L-serine zwitterion] (inside): CHEBI:33384; formula C3H7NO3, charge 0; SMILES [NH3+][C@@H](CO)C(=O)[O-]
- L-alanine [L-alanine zwitterion] (outside): CHEBI:57972; formula C3H7NO2, charge 0; SMILES C[C@H]([NH3+])C(=O)[O-]
Reaction SMILES (left to right): [NH3+][C@@H](CO)C(=O)[O-].C[C@H]([NH3+])C(=O)[O-]>>[NH3+][C@@H](CO)C(=O)[O-].C[C@H]([NH3+])C(=O)[O-]
Status: approved, transport across a membrane, chemically balanced.

Enzymes curated in Swiss-Prot (3 proteins, 3 organisms):
- Mus musculus (Mouse): Slc7a10, Asc-type amino acid transporter 1 (P63115; experimental; PMID:10734121)
- Homo sapiens (Human): SLC7A10, Asc-type amino acid transporter 1 (Q9NS82; by similarity)
- Rattus norvegicus (Rat): Slc7a10, Asc-type amino acid transporter 1 (P63116; by similarity)

Literature: PMID:10734121
